Pathway: D-ribose degradation
Organism: Shigella sonnei (strain Ss046)

Class: Carbohydrate metabolism

Sub-pathway: D-ribose 5-phosphate from beta-D-ribopyranose
Step 1 of 2: D-ribose pyranase, gene rbsD (SSON_3918), UniProt Q3YVK9, EC 5.4.99.62
  beta-D-ribopyranose = beta-D-ribofuranose [RHEA:25432]
  Location: Cytoplasm
  Function: Catalyzes the interconversion of beta-pyran and beta-furan forms of D-ribose.
  Evidence for the pathway: by sequence model
